iB21_1397: Oxidative Phosphorylation
Organism: Escherichia coli BL21(DE3)
50 reactions and 95 genes.

- ADP [cytosol] + 4 H+ [periplasm] + Phosphate [cytosol] <-> ATP [cytosol] + H2O [cytosol] + 3 H+ [cytosol]. ATP synthase (four protons for one ATP) (periplasm) (EC 3.6.3.14), encoded by ((atpF [B21_03564] and atpE [B21_03565] and atpB [B21_03566]) and (atpC [B21_03559] and atpD [B21_03560] and atpG [B21_03561] and atpA [B21_03562] and atpH [B21_03563]) and atpI [B21_03567]) or ((atpF [B21_03564] and atpE [B21_03565] and atpB [B21_03566]) and (atpC [B21_03559] and atpD [B21_03560] and atpG [B21_03561] and atpA [B21_03562] and atpH [B21_03563])). MetaNetX MNXR96136.
- 2 H+ [cytosol] + 0.5 O2 [cytosol] + Ubiquinol-8 [cytosol] -> H2O [cytosol] + 2 H+ [periplasm] + Ubiquinone-8 [cytosol]. Cytochrome oxidase bd (ubiquinol-8: 2 protons) (periplasm), encoded by (appC [B21_00988] and appB [B21_00989]) or (cydA [B21_00681] and cydB [B21_00682]). MetaNetX MNXR97031.
- 4 H+ [cytosol] + 0.5 O2 [cytosol] + Ubiquinol-8 [cytosol] -> H2O [cytosol] + 4 H+ [periplasm] + Ubiquinone-8 [cytosol]. Cytochrome oxidase bo3 (ubiquinol-8: 4 protons) (periplasm), encoded by cyoD [B21_00384] and cyoC [B21_00385] and cyoB [B21_00386] and cyoA [B21_00387]. MetaNetX MNXR97036.
- ATP + CoA + L-Carnitine -> ADP + L-Carnitinyl-CoA + Phosphate in the cytosol. Carnitine-CoA Ligase, encoded by caiC [B21_00040]. MetaNetX MNXR96895.
- L-Carnitinyl-CoA <-> D-carnitinyl-CoA in the cytosol. Carnitine-CoA racemase (EC 5.1.1), encoded by caiD [B21_00039]. Rhea 30541, 30542; MetaNetX MNXR96896.
- L-Carnitinyl-CoA <-> Crotonobetainyl-CoA + H2O in the cytosol. Carnityl-CoA dehydratse (EC 4.2.1.149), encoded by caiD [B21_00039]. Rhea 28339, 28341; KEGG R10675; MetaNetX MNXR96900.
- L-Carnitine + Crotonobetainyl-CoA <-> L-Carnitinyl-CoA + Crotonobetaine in the cytosol. Crotonobetainyl-CoA: carnitine CoA transferase (EC 2.8.3.21), encoded by caiB [B21_00041]. Rhea 28527, 28529; KEGG R10643; MetaNetX MNXR96899.
- Gamma-butyrobetainyl-CoA + L-Carnitine <-> L-Carnitinyl-CoA + Gamma-butyrobetaine in the cytosol. Gamma-butyrobetainyl-CoA: carnitine CoA transferase (EC 2.8.3.21), encoded by caiB [B21_00041]. Rhea 28420, 28418; KEGG R10644; MetaNetX MNXR96894.
- ATP + CoA + Crotonobetaine -> ADP + Crotonobetainyl-CoA + Phosphate in the cytosol. Crotonobetaine-CoA Ligase, encoded by caiC [B21_00040]. Rhea 30081, 30079; MetaNetX MNXR96937.
- ATP + CoA + D-Carnitine -> ADP + D-carnitinyl-CoA + Phosphate in the cytosol. D-Carnitine-CoA Ligase, encoded by caiC [B21_00040]. Rhea 30544, 30543; MetaNetX MNXR96901.
- Formate [periplasm] + 2 H+ [cytosol] + Ubiquinone-8 [cytosol] -> CO2 [periplasm] + H+ [periplasm] + Ubiquinol-8 [cytosol]. Formate dehydrogenase (quinone-8) (periplasm), encoded by (fdoI [B21_03726] and fdoH [B21_03727] and fdnG [B21_01444]) or (fdnG [B21_01444] and fdnH [B21_01445] and fdnI [B21_01446]). Rhea 29077, 29075; MetaNetX MNXR99478.
- Glycerol 3-phosphate + Ubiquinone-8 -> Dihydroxyacetone phosphate + Ubiquinol-8 in the cytosol. Glycerol-3-phosphate dehydrogenase (ubiquinone-8), encoded by (glpA [B21_02126] and glpB [B21_02127] and glpC [B21_02128]) or glpD [B21_03229]. Rhea 28753, 28752; MetaNetX MNXR99880.
- D-Glucose [periplasm] + H2O [periplasm] + Ubiquinone-8 [cytosol] -> D-Gluconate [periplasm] + H+ [periplasm] + Ubiquinol-8 [cytosol]. Glucose dehydrogenase (ubiquinone-8 as acceptor) (periplasm), encoded by gcd [B21_00122] or yliI [B21_00821]. MetaNetX MNXR100177.
- Hydrogen [cytosol] + 2 H+ [cytosol] + Ubiquinone-8 [cytosol] -> 2 H+ [periplasm] + Ubiquinol-8 [cytosol]. Hydrogenase (ubiquinone-8: 2 protons) (periplasm), encoded by (hyaA [B21_00982] and hyaB [B21_00983] and hyaC [B21_00984]) or (hybC [B21_02819] and hybB [B21_02820] and hybA [B21_02821] and hybO [B21_02822]) or (hycG [B21_02534] and hycF [B21_02535] and hycE [B21_02536] and hycD [B21_02537] and hycC [B21_02538] and hycB [B21_02539]). Rhea 29062, 29061; MetaNetX MNXR100753.
- L-Lactate + Ubiquinone-8 -> Pyruvate + Ubiquinol-8 in the cytosol. L-Lactate dehydrogenase (ubiquinone) (EC 1.1.2.3), encoded by lldD [B21_03414] or (ykgE [B21_00266] and ykgF [B21_00267] and ykgG [B21_00268]). MetaNetX MNXR101273.
- H2O + Pyruvate + Ubiquinone-8 -> Acetate + CO2 + Ubiquinol-8 in the cytosol. Pyruvate oxidase, encoded by poxB [B21_00882]. Rhea 29168, 29170; MetaNetX MNXR103067.
- D-Lactate + Ubiquinone-8 -> Pyruvate + Ubiquinol-8 in the cytosol. D-lactate dehydrogenase, encoded by dld [B21_02021]. Rhea 29081, 29080; MetaNetX MNXR101039.
- 4 H+ [cytosol] + NADH [cytosol] + Ubiquinone-8 [cytosol] -> 3 H+ [periplasm] + NAD+ [cytosol] + Ubiquinol-8 [cytosol]. NADH dehydrogenase (ubiquinone-8 & 3 protons) (periplasm) (EC 1.6.5.3), encoded by nuoN [B21_02161] and nuoM [B21_02162] and nuoL [B21_02163] and nuoK [B21_02164] and nuoJ [B21_02165] and nuoI [B21_02166] and nuoH [B21_02167] and nuoG [B21_02168] and nuoF [B21_02169] and nuoE [B21_02170] and nuoC [B21_02171] and nuoB [B21_02172] and nuoA [B21_02173]. MetaNetX MNXR101864.
- H+ + NADH + Ubiquinone-8 -> NAD+ + Ubiquinol-8 in the cytosol. NADH dehydrogenase (ubiquinone-8 ), encoded by ndh [B21_01113]. Rhea 29109, 29107; MetaNetX MNXR101872.
- H+ + NADPH + Ubiquinone-8 -> NADP+ + Ubiquinol-8 in the cytosol. NADPH Quinone Reductase (Ubiquinone-8), encoded by mdaB [B21_02850]. Rhea 29114, 29112; MetaNetX MNXR101891.
- NAD+ + NADPH -> NADH + NADP+ in the cytosol. NAD transhydrogenase (EC 1.6.1.3, 1.6.1.2, 1.6.1.1), encoded by sthA [B21_03796] or (pntB [B21_01561] and pntA [B21_01562]). Rhea 11692, 11695; KEGG R00112; MetaNetX MNXR101898.
- 2 H+ [cytosol] + Nitrate [cytosol] + Ubiquinol-8 [cytosol] -> H2O [cytosol] + 2 H+ [periplasm] + Nitrite [cytosol] + Ubiquinone-8 [cytosol]. Nitrate reductase (Ubiquinol-8) (periplasm), encoded by (narV [B21_01435] and narW [B21_01436] and narY [B21_01437] and narZ [B21_01438]) or (narG [B21_01212] and narH [B21_01213] and narJ [B21_01214] and narI [B21_01215]). Rhea 29149, 29148; MetaNetX MNXR101986.
- 5 H+ + 3 NADH + Nitrite -> 2 H2O + 3 NAD+ + Ammonium in the cytosol. Nitrite Reductase (NADH) (EC 1.7.1.4, 1.7.1.15), encoded by nirB [B21_03168] and nirD [B21_03169]. Rhea 24629, 24628; KEGG R00787; MetaNetX MNXR102062.
- ATP + Diphosphate <-> ADP + Inorganic triphosphate in the cytosol. Polyphosphate kinase, encoded by ppk [B21_02355].
- ATP + Phosphate <-> ADP + Diphosphate in the cytosol. Polyphosphate kinase, encoded by ppk [B21_02355].
- Ubiquinone-8 + Succinate -> Fumarate + Ubiquinol-8 in the cytosol. Succinate dehydrogenase (irreversible), encoded by sdhC [B21_00670] and sdhD [B21_00671] and sdhA [B21_00672] and sdhB [B21_00673]. Rhea 29190, 29189; MetaNetX MNXR99641.
- 2 H+ [periplasm] + NADH [cytosol] + NADP+ [cytosol] -> 2 H+ [cytosol] + NAD+ [cytosol] + NADPH [cytosol]. NAD(P) transhydrogenase (periplasm) (EC 1.6.1.1), encoded by pntB [B21_01561] and pntA [B21_01562]. MetaNetX MNXR104805.
- H+ + NADPH + Oxidized thioredoxin -> NADP+ + Reduced thioredoxin in the cytosol. Thioredoxin reductase (NADPH) (EC 1.8.1.9, 1.6.4.5), encoded by (trxA [B21_03608] and trxB [B21_00899]) or (trxB [B21_00899] and trxC [B21_02440]). KEGG R02016; MetaNetX MNXR104766.
- 2 O2 + Ubiquinol-8 -> 2 H+ + 2 Superoxide anion + Ubiquinone-8 in the cytosol. Quinol monooxygenase (Ubiquinol-8), encoded by ygiN [B21_02851]. Rhea 29176, 29178; MetaNetX MNXR103392.
- 2 H+ [cytosol] + Menaquinol 8 [cytosol] + 0.5 O2 [cytosol] -> H2O [cytosol] + 2 H+ [periplasm] + Menaquinone 8 [cytosol]. Cytochrome oxidase bd (menaquinol-8: 2 protons) (periplasm), encoded by appC [B21_00988] and appB [B21_00989]. MetaNetX MNXR97032.
- Formate [periplasm] + 2 H+ [cytosol] + Menaquinone 8 [cytosol] -> CO2 [periplasm] + H+ [periplasm] + Menaquinol 8 [cytosol]. Formate Dehydrogenase (menaquinone-8) (periplasm), encoded by (fdnG [B21_01444] and fdnH [B21_01445] and fdnI [B21_01446]) or (fdoI [B21_03726] and fdoH [B21_03727] and fdnG [B21_01444]). MetaNetX MNXR99480.
- Dimethyl sulfoxide + Menaquinol 8 -> Dimethyl sulfide + H2O + Menaquinone 8 in the cytosol. Dimethyl sulfoxide reductase (Menaquinol 8), encoded by ynfE [B21_01546] and ynfF [B21_01547] and ynfG [B21_01548] and ynfH [B21_01549]. Rhea 29206, 29203; MetaNetX MNXR97529.
- Glycerol 3-phosphate + Menaquinone 8 -> Dihydroxyacetone phosphate + Menaquinol 8 in the cytosol. Glycerol-3-phosphate dehydrogenase (menaquinone-8), encoded by glpA [B21_02126] and glpB [B21_02127] and glpC [B21_02128]. Rhea 29223, 29226; MetaNetX MNXR99881.
- Dimethyl sulfoxide [periplasm] + Menaquinol 8 [cytosol] -> Dimethyl sulfide [periplasm] + H2O [periplasm] + Menaquinone 8 [cytosol]. Dimethyl sulfoxide reductase (Menaquinol 8) (periplasm), encoded by torZ [B21_01831] and torY [B21_01833]. MetaNetX MNXR97530.
- Hydrogen [cytosol] + 2 H+ [cytosol] + Menaquinone 8 [cytosol] -> 2 H+ [periplasm] + Menaquinol 8 [cytosol]. Hydrogenase (menaquinone8: 2 protons) (periplasm), encoded by (hyaA [B21_00982] and hyaB [B21_00983] and hyaC [B21_00984]) or (hybC [B21_02819] and hybB [B21_02820] and hybA [B21_02821] and hybO [B21_02822]). Rhea 29052, 29051; MetaNetX MNXR100754.
- 2 H+ [cytosol] + Menaquinol 8 [cytosol] + Nitrate [cytosol] -> H2O [cytosol] + 2 H+ [periplasm] + Menaquinone 8 [cytosol] + Nitrite [cytosol]. Nitrate reductase (Menaquinol-8) (periplasm), encoded by (narV [B21_01435] and narW [B21_01436] and narY [B21_01437] and narZ [B21_01438]) or (narG [B21_01212] and narH [B21_01213] and narJ [B21_01214] and narI [B21_01215]). Rhea 29141, 29142; MetaNetX MNXR101988.
- L-Lactate + Menaquinone 8 -> Menaquinol 8 + Pyruvate in the cytosol. L-Lactate dehydrogenase (menaquinone) (EC 1.1.2.3), encoded by lldD [B21_03414] or (ykgE [B21_00266] and ykgF [B21_00267] and ykgG [B21_00268]). MetaNetX MNXR101275.
- H+ + Menaquinol 8 + Trimethylamine N-oxide -> H2O + Menaquinone 8 + Trimethylamine in the cytosol. Trimethylamine N-oxide reductase (menaquinol 8), encoded by ynfE [B21_01546] and ynfF [B21_01547] and ynfG [B21_01548] and ynfH [B21_01549]. Rhea 29281, 29282; MetaNetX MNXR104878.
- H+ + Menaquinone 8 + NADH -> Menaquinol 8 + NAD+ in the cytosol. NADH dehydrogenase (menaquinone-8 & 0 protons), encoded by ndh [B21_01113]. Rhea 29243, 29246; MetaNetX MNXR101863.
- H+ [periplasm] + Menaquinol 8 [cytosol] + Trimethylamine N-oxide [periplasm] -> H2O [periplasm] + Menaquinone 8 [cytosol] + Trimethylamine [periplasm]. Trimethylamine N-oxide reductase (menaquinol 8) (periplasm), encoded by (torC [B21_01006] and torA [B21_01007]) or (torZ [B21_01831] and torY [B21_01833]). MetaNetX MNXR104879.
- 4 H+ [cytosol] + Menaquinone 8 [cytosol] + NADH [cytosol] -> 3 H+ [periplasm] + Menaquinol 8 [cytosol] + NAD+ [cytosol]. NADH dehydrogenase (menaquinone-8 & 3 protons) (periplasm) (EC 1.6.5.3), encoded by nuoN [B21_02161] and nuoM [B21_02162] and nuoL [B21_02163] and nuoK [B21_02164] and nuoJ [B21_02165] and nuoI [B21_02166] and nuoH [B21_02167] and nuoG [B21_02168] and nuoF [B21_02169] and nuoE [B21_02170] and nuoC [B21_02171] and nuoB [B21_02172] and nuoA [B21_02173]. MetaNetX MNXR101865.
- Menaquinol 8 + 2 O2 -> 2 H+ + Menaquinone 8 + 2 Superoxide anion in the cytosol. Quinol monooxygenase (menaquinol 8), encoded by ygiN [B21_02851]. Rhea 29186, 29184; MetaNetX MNXR103393.
- H+ + Menaquinone 8 + NADPH -> Menaquinol 8 + NADP+ in the cytosol. NADPH Quinone Reductase (Menaquinone-8), encoded by mdaB [B21_02850]. Rhea 29116, 29115; MetaNetX MNXR101892.
- 2-Demethylmenaquinol 8 [cytosol] + Dimethyl sulfoxide [periplasm] -> 2-Demethylmenaquinone 8 [cytosol] + Dimethyl sulfide [periplasm] + H2O [periplasm]. Dimethyl sulfoxide reductase (Demethylmenaquinol 8) (periplasm), encoded by torZ [B21_01831] and torY [B21_01833]. MetaNetX MNXR97532.
- 2-Demethylmenaquinone 8 + Glycerol 3-phosphate -> 2-Demethylmenaquinol 8 + Dihydroxyacetone phosphate in the cytosol. Glycerol-3-phosphate dehydrogenase (demethylmenaquinone-8) (EC 1.1.99.5), encoded by glpA [B21_02126] and glpB [B21_02127] and glpC [B21_02128]. MetaNetX MNXR99882.
- 2-Demethylmenaquinol 8 [cytosol] + H+ [periplasm] + Trimethylamine N-oxide [periplasm] -> 2-Demethylmenaquinone 8 [cytosol] + H2O [periplasm] + Trimethylamine [periplasm]. Trimethylamine N-oxide reductase (demethylmenaquinol 8) (periplasm), encoded by (torC [B21_01006] and torA [B21_01007]) or (torZ [B21_01831] and torY [B21_01833]). MetaNetX MNXR104881.
- 2-Demethylmenaquinone 8 [cytosol] + Hydrogen [cytosol] + 2 H+ [cytosol] -> 2-Demethylmenaquinol 8 [cytosol] + 2 H+ [periplasm]. Hydrogenase (Demethylmenaquinone-8: 2 protons) (periplasm) (EC 1.18.99.1), encoded by (hyaA [B21_00982] and hyaB [B21_00983] and hyaC [B21_00984]) or (hybC [B21_02819] and hybB [B21_02820] and hybA [B21_02821] and hybO [B21_02822]). MetaNetX MNXR100755.
- 2-Demethylmenaquinone 8 [cytosol] + 4 H+ [cytosol] + NADH [cytosol] -> 2-Demethylmenaquinol 8 [cytosol] + 3 H+ [periplasm] + NAD+ [cytosol]. NADH dehydrogenase (demethylmenaquinone-8 & 3 protons) (periplasm) (EC 1.6.5.3), encoded by nuoN [B21_02161] and nuoM [B21_02162] and nuoL [B21_02163] and nuoK [B21_02164] and nuoJ [B21_02165] and nuoI [B21_02166] and nuoH [B21_02167] and nuoG [B21_02168] and nuoF [B21_02169] and nuoE [B21_02170] and nuoC [B21_02171] and nuoB [B21_02172] and nuoA [B21_02173]. MetaNetX MNXR101866.
- 2-Demethylmenaquinone 8 + H+ + NADH -> 2-Demethylmenaquinol 8 + NAD+ in the cytosol. NADH dehydrogenase (demethylmenaquinone-8 & 0 protons), encoded by ndh [B21_01113]. Rhea 30509, 30510; MetaNetX MNXR101876.
- 2-Demethylmenaquinone 8 + H+ + NADPH -> 2-Demethylmenaquinol 8 + NADP+ in the cytosol. NADPH Quinone Reductase (2-Demethylmenaquinone-8), encoded by mdaB [B21_02850]. Rhea 30511, 30513; MetaNetX MNXR101893.